Organism: Proteus mirabilis (strain HI4320)

Regulator: HTH-type transcriptional regulator BetI, gene betI (PMI1461), UniProt B4EX96
  Function: Repressor involved in the biosynthesis of the osmoprotectant glycine betaine. It represses transcription of the choline transporter BetT and the genes of BetAB involved in the synthesis of glycine betaine (By similarity).

Sub-pathway: betaine aldehyde from choline (cytochrome c reductase route)
Step 1 of 1: Oxygen-dependent choline dehydrogenase, gene betA (PMI1459), UniProt B4EX94, EC 1.1.99.1, 1.2.1.8
  choline + A = betaine aldehyde + AH2 [RHEA:17433]
  betaine aldehyde + NAD(+) + H2O = glycine betaine + NADH + 2 H(+) [RHEA:15305]
  Cofactors: FAD
  Function: Involved in the biosynthesis of the osmoprotectant glycine betaine. Catalyzes the oxidation of choline to betaine aldehyde and betaine aldehyde to glycine betaine at the same rate.
  Evidence for the pathway: by sequence model

Pathway: betaine biosynthesis via choline pathway (amine and polyamine biosynthesis) in Proteus mirabilis (strain HI4320).
